Regulated entity: ARHGAP17
Type: protein
Organism: Homo sapiens
Identifier: Q68EM7
Protein name: Rho GTPase-activating protein 17

Curated causal relations that act on it:
- TRIP10 (Cdc42-interacting protein 4) down-regulates the activity of ARHGAP17 by binding.
  Evidence (PMID 26507661; Homo sapiens, blood platelet): Screening for potential mediators of this effect resulted in the identification of the Rac1-specific GTPase-activating protein ARHGAP17 and the guanine nucleotide exchange factor ARHGEF6 as new PKA and PKG substrates in platelets. We mapped the PKA/PKG phosphorylation sites to serine 702 on ARHGAP17 using Phos-tag gels and to serine 684 on ARHGEF6.  ARHGAP17 is a Rho GTPase-activating protein of Rac1 and is bound to the SH3 domain of CIP4 via its SH3 binding region in resting platelets. Endothelial PGI2 stimulates the activation of PKA and leads to the phosphorylation of Ser-702 in ARHGAP17, which results in the dissociation of the ARHGAP17-CIP4 complex.
- PKA (protein family: PRKACA, PRKACG, PRKACB) down-regulates the activity of ARHGAP17 by phosphorylation at Ser702 (LSAPRRYsSSLSPIQ).
  Evidence (PMID 26507661; Homo sapiens, blood platelet): Screening for potential mediators of this effect resulted in the identification of the Rac1-specific GTPase-activating protein ARHGAP17 and the guanine nucleotide exchange factor ARHGEF6 as new PKA and PKG substrates in platelets. We mapped the PKA/PKG phosphorylation sites to serine 702 on ARHGAP17 using Phos-tag gels and to serine 684 on ARHGEF6.  ARHGAP17 is a Rho GTPase-activating protein of Rac1 and is bound to the SH3 domain of CIP4 via its SH3 binding region in resting platelets. Endothelial PGI2 stimulates the activation of PKA and leads to the phosphorylation of Ser-702 in ARHGAP17, which results in the dissociation of the ARHGAP17-CIP4 complex.
- PKC (protein family: PRKCG, PRKCB, PRKCA, PRKCH, PRKCI, PRKCE, PRKCQ, PRKCZ, PRKCD) down-regulates the activity of ARHGAP17 by phosphorylation at Ser702 (LSAPRRYsSSLSPIQ).
  Evidence (PMID 26507661; Homo sapiens, blood platelet): Screening for potential mediators of this effect resulted in the identification of the Rac1-specific GTPase-activating protein ARHGAP17 and the guanine nucleotide exchange factor ARHGEF6 as new PKA and PKG substrates in platelets. We mapped the PKA/PKG phosphorylation sites to serine 702 on ARHGAP17 using Phos-tag gels and to serine 684 on ARHGEF6.  ARHGAP17 is a Rho GTPase-activating protein of Rac1 and is bound to the SH3 domain of CIP4 via its SH3 binding region in resting platelets. Endothelial PGI2 stimulates the activation of PKA and leads to the phosphorylation of Ser-702 in ARHGAP17, which results in the dissociation of the ARHGAP17-CIP4 complex.
- PRKACA (cAMP-dependent protein kinase catalytic subunit alpha) down-regulates the activity of ARHGAP17 by phosphorylation at Ser702 (LSAPRRYsSSLSPIQ).
  Evidence (PMID 26507661; Homo sapiens, blood platelet): Screening for potential mediators of this effect resulted in the identification of the Rac1-specific GTPase-activating protein ARHGAP17 and the guanine nucleotide exchange factor ARHGEF6 as new PKA and PKG substrates in platelets. We mapped the PKA/PKG phosphorylation sites to serine 702 on ARHGAP17 using Phos-tag gels and to serine 684 on ARHGEF6.  ARHGAP17 is a Rho GTPase-activating protein of Rac1 and is bound to the SH3 domain of CIP4 via its SH3 binding region in resting platelets. Endothelial PGI2 stimulates the activation of PKA and leads to the phosphorylation of Ser-702 in ARHGAP17, which results in the dissociation of the ARHGAP17-CIP4 complex.